SCF(COI1) ubiquitin ligase complex, variant CUL1-RBX1A-ASK8
Organism: Arabidopsis thaliana
Complex Portal accession: CPX-1435
Also called: CRL1 complex; SCF-COI1 ubiquitin-ligase complex; Cullin-RING Ligase 1 complex; Cullin-RING ubiquitin Ligase 1 complex; Cullin-Really Interesting New Gene E3 Ligase 1; Cullin-RING E3 ubiquitin ligase 1
Assembly: Heterotetramer

SCF(COI1) is a member of the SCF (Skp1-Cullin-F-box) E3 ubiquitin ligase family, which catalyse the last step of ubiquitination cascade, promoting transfer of ubiquitin from an E2 enzyme to form a covalent bond with a substrate lysine. It perceives jasmonate signal and degrades Jasmonate ZIM Domain (JAZ) proteins, which repress the transcription factor MYC2 (Q39204) that binds to cis-acting elements of jasmonate response genes.

Properties: CUL1 is rigid and elongated and functions as a scaffold in the complex. ASK8 binds to the N-terminal Cullin repeat region 1 of CUL1 (CR1) and acts as an adapter recruiting the F-box protein COI1 which binds jasmonate and the substrate JAZ proteins. RBX1A binds to the C-terminal cullin-homology domain of CUL1 (CH) and recruits the E2 enzyme. N-terminal tri-helical F-box motif of COI1 binds to ASK8 via its C-terminal horseshoe-shaped solenoid domain formed by 18 tandem leucine-rich repeats (LRR). The top surface of the COI1 LRR domain has three long intra-repeat loops (loop-2, loop-12 and loop-14) that are involved in hormone and polypeptide substrate binding. The short Glu200-Val220 sequence of JAZ family protein TIFY10A (Q9LMA8) functions as the JAZ1 degron. Inositol pentakisphosphate functions as a cofactor of COI1 and potentiates jasmonate perception by the complex.

Gene Ontology: jasmonic acid mediated signaling pathway (GO:0009867); response to jasmonic acid (GO:0009753); SCF ubiquitin ligase complex (GO:0019005)

Components:
- jasmonates (CHEBI:24937), 1 copy
- zinc(2+) (CHEBI:29105), 3 copies
- COI1 (Coronatine-insensitive protein 1, UniProt O04197), 1 copy
- RBX1A (RING-box protein 1a, UniProt Q940X7), 1 copy
- CUL1 (Cullin-1, UniProt Q94AH6), 1 copy
- ASK8 (SKP1-like protein 8, UniProt Q9LSY1), 1 copy

EC: 2.3.2.27
Evidence: biological system reconstruction evidence based on inference from background scientific knowledge used in manual assertion (ECO:0005547)
References: PMID 20927106, PMID 21554755